Relations of Homo sapiens MRPL44 in Comparative Toxicogenomics Database, through Pathway Commons
Pathway Commons computed the links between genes from records about chemicals. Many just mean that two genes share a chemical or a treatment in the cited papers.

MRPL44 has its expression controlled by FGF2 [PMID 37664457].
MRPL44 has its state changed by AQP7 [PMID 11972053, 32406909]; AQP9 [PMID 11972053, 19341753, 32406909]; AS3MT [PMID 28537708, 32406909]; CTSL [PMID 23968587, 32406909]; GSTO1 [PMID 16930657, 32406909]; OGA; PNP [PMID 12928150, 19248796, 32406909]; SLCO1B1 [PMID 16479312, 32406909].
MRPL44 is affected by 2-palmitoylglycerol [PMID 37199045]; 4,4'-sulfonyldiphenol [PMID 34186270]; Bisphenol B [PMID 34186270]; Lactic Acid [PMID 30851411]; Selenium [PMID 19244175]; Vitamin E [PMID 19244175]; arsenite(3-) [PMID 32406909]; benzo[a]pyrene [PMID 27901495]; benzo[a]pyrene diol epoxide I [PMID 19150397]; bisphenol F [PMID 34186270]; cannabidiol [PMID 27714895]; cyclosporin A [PMID 20106945]; enzyme inhibitor [PMID 23301498]; ivermectin [PMID 32959892]; paracetamol [PMID 25704631]; ribonucleotide; sodium arsenite [PMID 33939924]; temozolomide [PMID 31758290]; valproic acid [PMID 29154799].
MRPL44 is in a complex with CAPRIN1; G3BP1.